# Collagen type XVIII trimer
Organism: Mus musculus
Complex Portal accession: CPX-2996
Also called: Type XVIII collagen
Assembly: Homotrimer

Component of basement membranes (BMs) with the structural properties of both a collagen and a proteoglycan. Appears to play a major role in determining retinal structure as well as in the closure of the neural tube.Proteolytic cleavage within its C-terminal domain releases a fragment, endostatin, which has been reported to have anti-angiogenesis effects.

Properties: Triple-helices consisting of about 1000 amino acids per chain forming a coiled coil structure. Each polypeptide forms a left-handed helix in which every third residue, glycine, comes into the centre of the superhelix.

Gene Ontology: extracellular matrix structural constituent (GO:0005201); zinc ion binding (GO:0008270); collagen type XVIII trimer (GO:0030938)

Components:
1. Col18a1 (Collagen alpha-1(XVIII) chain, UniProt P39061), 3 copies

Evidence: biological system reconstruction evidence based on orthology evidence used in manual assertion (ECO:0005544)
References: PMID 1916105, PMID 17876790